Target: RPL27
Organism: Homo sapiens
Identifier: P61353
Protein name: Large ribosomal subunit protein eL27

Regulation collected from pathway and interaction resources:
MAP3K14 (Mitogen-activated protein kinase kinase kinase 14) acts on RPL27 [PhosphoPoint, SPIKE; PMID 14743216, 17145710]
MYC (Myc proto-oncogene protein) induces transcription of RPL27 [DoRothEA-A, ENCODE-proximal, HTRI, HTRIdb, RegNetwork, TFactS, TRED, DoRothEA confidence A; PMID 11085504, 12747840]
E2F4 (Transcription factor E2F4) regulates transcription of RPL27 [HTRIdb; PMID 17531812]

Intercellular roles and location: ecm, intracellular